Re-evaluating the risk factors for radiation pneumonitis in the era of immunotherapy
Re-evaluating the risk factors for radiation pneumonitis in the era of immunotherapy. Feihu Chen, et al. J Transl Med. 2023;21:368. PMC10246421, F2

Toxicity overlay of anti-angiogenesis drugs combined radiotherapy. Bevacizumab acts on VEGF, blocking its binding to VEGFR. Anlotinib and endostar competitively bind to VEGFR, similarly inhibiting the VEGF/VEGFR pathway. Anlotinib can also bind to multiple receptors such as PEDFR, and C-kit. Through the above binding process, various cell activities mediated by the corresponding pathway can be inhibited: (1) cell cycle inhibition(main parts); (2)act on intracellular Bcl-2 protein to cause cell lysis; (3) downregulate HIF1α Factor; (4) inhibits DNA repair. Ultimately leading to pathological changes: (1) increased vascular permeability; (2) inhibits platelet production; (3) alveolar capillary hemorrhage (4) inhibits endothelial cell migration; (5) improving the radiosensitivity of tumor cells; (6) recruiting CD8 + T cells to infiltrate the tumor microenvironment to aggravates the inflammatory response. The above series of changes make patients receiving anti-angiogenesis drugs and chest radiation more prone to pulmonary fibrosis and exudation, ultimately leading to an increased risk of radiation pneumonia

Automatic matches of the figure's words to Homo sapiens gene names (unchecked): WARS1, GNAO1, GNAI1, GNAI2, GNAI3, GNAT1, GNAT2, GNAT3, GNAZ, BCL2, HIF1A, EPAS1, HIF3A, ARNT, ARNT2, BMAL1, VEGFA, VEGFB, VEGFC, VEGFD, PGF, KDR, FLT1, FLT4, KIT, PNPLA2
